Relations of Homo sapiens FGF12-AS1 in Comparative Toxicogenomics Database, through Pathway Commons

FGF12-AS1 is affected by sodium arsenite [PMID 25879800].